A biochemical reaction

Equation:
Glycine + 2 Acceptor <=> Hydrogen cyanide + CO2 + 2 Reduced acceptor

Compounds:
  CO2 (C00011, CO2)
  Acceptor (C00028)
  Reduced acceptor (C00030)
  Glycine (C00037, C2H5NO2)
  Hydrogen cyanide (C01326, CHN)

Substrate-product pairs:
  Glycine / Hydrogen cyanide (RC02808)

Pathways:
  Cyanoamino acid metabolism (map00460)
  Metabolic pathways (map01100)
  Biosynthesis of secondary metabolites (map01110)

Name of this reaction: glycine:acceptor oxidoreductase (hydrogen-cyanide-forming)
KEGG reaction R05704

Enzymes:
  glycine dehydrogenase (cyanide-forming) (EC 1.4.99.5)

Orthologs:
  hydrogen cyanide synthase HcnA (hcnA, K10814)
  hydrogen cyanide synthase HcnB (hcnB, K10815)
  hydrogen cyanide synthase HcnC (hcnC, K10816)

Cross-references:
  RHEA: 15824
